Target: FGL2
Organism: Homo sapiens
Identifier: Q14314
Protein name: Fibroleukin

Regulation collected from pathway and interaction resources:
- SP1 (Transcription factor Sp1) induces transcription of FGL2 [ExTRI, RegNetwork, TRED, TRRUST, DoRothEA confidence A; PMID 11170750, 12752447, 16709865]
- E2F4 (Transcription factor E2F4) regulates transcription of FGL2 [HTRIdb; PMID 17531812]
- POU2F1 (POU domain, class 2, transcription factor 1) induces transcription of FGL2 [ExTRI, NTNU.Curated, RegNetwork, TRED, DoRothEA confidence D; PMID 12752447]
- Transcription factors without a cited paper, each regulates transcription of FGL2: CEBPA [PAZAR, RegNetwork, TRED, DoRothEA confidence A]

Intercellular roles and location: ecm, extracellular, intracellular, plasma membrane transmembrane, secreted, transmembrane